Regulated operon: ybdO
Organism: Bacillus subtilis 168
Source: DBTBS 4.1

Genes
Genes Synonyms Direction Genome position Function COG ID
ybdO
+ 225064..226248

 

Operon evidence: Northern blotting (1.2 kb transcript)
Reference: Serizawa M, et al. (2004), BSORF

Promoters

Binding factor Regulation Location Absolute position Binding seq.(cis-element) Experimental evidence
SigD Promoter ND 224994..225048 TTTGAGGTTAATATATACATTATATTCGCCGATAAAAAAGAATAAGAGAGAATAC Serizawa M, et al. (2004): AR NB

Terminator

Terminator sequence Absolute position Position from stop codon Free energy [kcal/mol] Downstream of
TTAGGTAAGCTGTTCATGTAGGACAGCTTATTTTTTATGAGAATC
     >>>>>>>>>>     <<<<<<<<<<
226250..226274
2..26
-15.2
ybdO
